Drug: Epinephrine and lidocaine hydrochloride
KEGG drug D04052
Also called: Adrenaline and lidocaine hydrochloride; Xylocaine (TN)

Properties
* Component: Adrenaline, Lidcaine hydrochloride

Efficacy
* Anesthetic (local)

Metabolism
* Enzyme: CYP1A2, CYP3A4

Class
* Metabolizing enzyme substrate
* DG01892  CYP1A2 substrate
* DG01633  CYP3A/CYP3A4 substrate
* DG02913  CYP3A4 substrate

Classification
* USP drug classification > Anesthetics > Local Anesthetics > Epinephrine/ Lidocaine
* Therapeutic category of drugs in Japan > 1  Agents affecting nervous system and sensory organs > 12  Agents affecting peripheral nervous system > 121  Local anesthetics > 1214  Xylidines
* Therapeutic category of drugs in Japan > 2  Agents affecting individual organs > 27  Dental preparations > 271  Local anesthetics > 2710  Local anesthetics
* Drug groups > Metabolizing enzyme substrate > DG01892  CYP1A2 substrate
* Drug groups > Metabolizing enzyme substrate > DG01633  CYP3A/CYP3A4 substrate > DG02913  CYP3A4 substrate
* Drug metabolizing enzymes and transporters [br08309.html] > Drug metabolizing enzymes

Comment
* Therapeutic category: 1214 2710
* Product: D04052<JP/US>

Cross-references
* PubChem: 17398016
